Oxidative phosphorylation in Rickettsia prowazekii (strain Madrid E)

Class: Energy metabolism

Member: Probable cytochrome c oxidase subunit 1, gene ctaD (RP405), UniProt O54069, EC 7.1.1.9
  4 Fe(II)-[cytochrome c] + O2 + 8 H(+)(in) = 4 Fe(III)-[cytochrome c] + 2 H2O + 4 H(+)(out) [RHEA:11436]
  Location: Cell membrane; Multi-pass membrane protein
  Function: Cytochrome c oxidase is the component of the respiratory chain that catalyzes the reduction of oxygen to water. Subunits 1-3 form the functional core of the enzyme complex. CO I is the catalytic subunit of the enzyme. Electrons originating in cytochrome c are transferred via the copper A center of subunit 2 and heme A of subunit 1 to the bimetallic center formed by heme A3 and copper B (By similarity).
